BirA regulon
Methylobacillus flagellatus KT, RegPrecise 3

Biological process: Biotin biosynthesis
Effector: Biotin
Regulator family: BirA
Regulator locus tag: Mfla_2081
Regulog: BirA - Various betaproteobacteria
Regulator type: Transcription factor
Regulation mode: repressor
Size: 5 genes in 1 operons
Method: comparative genomics reconstruction; positions are relative to the first gene's start codon

Regulated operons:
Operon bioB-bioF-bioH-bioC-bioD
  Site: ATGTAAATG-(15)-GCTTGACAA at -469 (score 6.7)
  bioB (Mfla_2164): Biotin synthase (EC 2.8.1.6)
  bioF (Mfla_2163): 8-amino-7-oxononanoate synthase (EC 2.3.1.47)
  bioH (Mfla_2162): Biotin synthesis protein bioH
  bioC (Mfla_2161): Biotin synthesis protein bioC
  bioD (Mfla_2160): Dethiobiotin synthetase (EC 6.3.3.3)
